# Cucurbitacin O
KEGG compound C08803

Properties:
  Formula: C30H46O7
  Exact mass: 518.3244
  Mol weight: 518.68

Classification:
  Lipids > ST  Sterol lipids > ST01 Sterols > ST0101 Cholesterol and derivatives
  Phytochemical compounds > Terpenoids > Triterpenoids (C30) > Cucurbitanes

Cross-references:
  CAS: 25383-23-7
  PubChem: 10996
  LIPIDMAPS: LMST01010113
  KNApSAcK: C00003691
  NIKKAJI: J16.895E
